Organism: Homo sapiens
Source: miRTarBase
Content: experimentally tested microRNA to target interactions; genes are those of the organism named

Weak evidence from HITS-CLIP, PMID 19536157 (6):
ASB11, BTNL3, FMNL2, PANK3, SH2D5, SOX17

Weak evidence from HITS-CLIP, PMID 23313552 (5):
PRY2, PRY, MAST3, ALPI, IL6ST

Weak evidence from HITS-CLIP, PMID 23824327 (10):
- A1CF (APOBEC1 complementation factor)
- APPL1 (adaptor protein, phosphotyrosine interacting with PH domain and leucine zipper 1)
- DCP2 (decapping mRNA 2)
- GABRB2 (gamma-aminobutyric acid type A receptor subunit beta2)
- LHFPL2 (LHFPL tetraspan subfamily member 2)
- LIMCH1 (LIM and calponin homology domains 1)
- LPP (LIM domain containing preferred translocation partner in lipoma)
- MAPK14 (mitogen-activated protein kinase 14)
- POT1 (protection of telomeres 1)
- SMAD6 (SMAD family member 6)

Weak evidence from HITS-CLIP, PMID 28735896 (2):
FBXW8, TTF2

Weak evidence from PAR-CLIP, PMID 20371350 (4):
SLC25A44, YTHDF1, ZXDA, CCNG1

Weak evidence from PAR-CLIP, PMID 21572407 (6):
CTTNBP2NL, USP13, ZCCHC2, RAB5C, TMEM101, XIAP

Weak evidence from PAR-CLIP, PMID 22012620 (2):
- FAT3 (FAT atypical cadherin 3)
- AKAP17A (A-kinase anchoring protein 17A)

Weak evidence from PAR-CLIP, PMID 22100165 (7):
- TEX261 (testis expressed 261)
- TMEM9B (TMEM9 domain family member B)
- USP37 (ubiquitin specific peptidase 37)
- PLSCR1 (phospholipid scramblase 1)
- COCH (cochlin)
- NUP42 (nucleoporin 42)
- AKR7A2 (aldo-keto reductase family 7 member A2)

Weak evidence from PAR-CLIP, PMID 23446348 (4):
CA12, TRMO, TUBG1, POLR2F

Weak evidence from PAR-CLIP, PMID 23592263 (6):
TSC22D2 ZFP1 SPAM1 ATXN7L3B PEX26 DCAF7

Weak evidence from PAR-CLIP, PMID 24398324 (2):
- TJAP1 (tight junction associated protein 1)
- LRIG2 (leucine rich repeats and immunoglobulin like domains 2)

Weak evidence from PAR-CLIP, PMID 26701625 (4):
- ELFN2 (extracellular leucine rich repeat and fibronectin type III domain containing 2)
- FIBCD1 (fibrinogen C domain containing 1)
- NIBAN2 (niban apoptosis regulator 2)
- NPM1 (nucleophosmin 1)

Weak evidence from PAR-CLIP, PMID 27292025 (2):
- ERGIC1 (endoplasmic reticulum-golgi intermediate compartment 1)
- POTED (POTE ankyrin domain family member D)

microRNA: hsa-miR-3164
